Relations between molecules in a Homo sapiens pathway from PathBank.
These relations were computed from reaction records, so a cited paper may support only one of the underlying steps.

DCT catalyses a step that precedes the step catalysed by TYR [PMID 11171088].
L-dopachrome is consumed under control of DCT.
5,6-dihydroxyindole-2-carboxylic acid is consumed under control of TYR.
5,6-dihydroxyindole is consumed under control of TYR [PMID 1429711, 3089298, 7813420, 9758418, 16965273, 17083485 and 2 more].
L-dopachrome is used to produce 5,6-dihydroxyindole, 5,6-dihydroxyindole-2-carboxylic acid.
5,6-dihydroxyindole-2-carboxylic acid is used to produce indole-5,6-quinone-2-carboxylate.
5,6-dihydroxyindole is used to produce indole-5,6-quinone.
DCT controls production of 5,6-dihydroxyindole-2-carboxylic acid.
TYR controls production of indole-5,6-quinone-2-carboxylate [PMID 11171088]; indole-5,6-quinone.
indole-5,6-quinone-2-carboxylate reacts with 5,6-dihydroxyindole, 5,6-dihydroxyindole-2-carboxylic acid, indole-5,6-quinone.
5,6-dihydroxyindole-2-carboxylic acid reacts with 5,6-dihydroxyindole, indole-5,6-quinone.
5,6-dihydroxyindole reacts with indole-5,6-quinone.

Genes (2): DCT, TYR
Small molecules (5): 5,6-dihydroxyindole; 5,6-dihydroxyindole-2-carboxylic acid; L-dopachrome; indole-5,6-quinone; indole-5,6-quinone-2-carboxylate

Pathway: Eumelanin Biosynthesis